OptFlux repository model iCyj826: Lysine degradation
Organism: an organism that the file does not name
1 reaction and 1 gene.
The model file names no subsystems; reactions are grouped by the subsystem or pathway that their identifiers have in BiGG, VMH, KEGG or MetaCyc, so a group may be only a fragment of its pathway.

1. L-Lysine carboxy-lyase (rxn00322), EC 4.1.1.18
   H+ + L-Lysine -> CO2 + Cadaverine  (cytosol)
   Genes: Cyan7822_0102